Organisms with evidence: Oryza sativa, Arabidopsis thaliana
Source: MetaCyc

Reaction steps:
1. GDP-α-D-mannose => GDP-β-L-galactose (EC 5.1.3.18)
   enzyme: GDP-D-mannose:GDP-L-galactose epimerase [Oryza sativa], encoded by GME-1 (Os10g0417600); located in cytosol
   enzyme: GDP-D-mannose:GDP-L-galactose epimerase [Arabidopsis thaliana], encoded by GME (At5g28840)
   follows step 2
2. GDP-β-L-galactose + α-D-mannose 1-phosphate => GDP-α-D-mannose + β-L-galactose 1-phosphate (EC 2.7.7.69)
   enzyme: GDP-L-galactose:mannose-1-phosphate guanylyltransferase [Arabidopsis thaliana], encoded by VTC2 (At4g26850)

Genes (3): GME-1, GME, VTC2

The pathway described above is: VTC2 cycle

Identifier: PWY4FS-12
Synonyms: β-L-galactose 1-phosphate biosynthesis
Pathway class: Sugar Degradation
Linked pathways: β-L-galactose 1-phosphate -> L-ascorbate biosynthesis I (plants, L-galactose pathway)
Expected taxonomic range: Viridiplantae
